# MSX1 (msh homeobox 1)

Organism: Homo sapiens
Source: CollecTRI2
Regulator class: DNA-binding transcription factor
Content: signed links from curated resources and from text mining of abstracts (ExTRI2); counts in brackets are statements of an increase or a decrease

Activated targets (47):
- ALPL (alkaline phosphatase, biomineralization associated): ExTRI2; PMID 25056439
- ATOH1 (atonal bHLH transcription factor 1): ExTRI2 (3 up, 0 down); PMID 24715462
- BGLAP (bone gamma-carboxyglutamate protein): ExTRI2, TFactS, NTNU Curated (2 up, 0 down); PMID 7809141, 15225812, 7914673
- BMP2 (bone morphogenetic protein 2): ExTRI2, NTNU Curated (5 up, 6 down); PMID 10704389, 29148101, 24028588, 12163415, 20123092
- BMP4 (bone morphogenetic protein 4): ExTRI2, GEREDB, NTNU Curated (26 up, 9 down); PMID 19251632, 12944425, 11023873, 8898217, 12163415, 21297014, 17973693, 21546760 and 16 more
- CASP3 (caspase 3): ExTRI2; PMID 30127625
- CCND1 (cyclin D1): ExTRI2 (5 up, 1 down); PMID 24237447, 30127625, 11493556, 29436596, 26468601
- CDH1 (cadherin 1): ExTRI2; PMID 26271668
- CDH2 (cadherin 2): ExTRI2, GEREDB (2 up, 1 down); PMID 19843154, 36835532, 26271668
- CDK4 (cyclin dependent kinase 4): ExTRI2; PMID 11493556
- DCT (dopachrome tautomerase): ExTRI2; PMID 21615505
- DCTN6 (dynactin subunit 6): ExTRI2; PMID 17601530
- DKK3 (dickkopf Wnt signaling pathway inhibitor 3): ExTRI2; PMID 19815336
- DLK1 (delta like non-canonical Notch ligand 1): ExTRI2, TRRUST (2 up, 0 down); PMID 18201699
- DLX2 (distal-less homeobox 2): ExTRI2; PMID 9753686
- DLX5 (distal-less homeobox 5): ExTRI2 (5 up, 0 down); PMID 14654219, 20824629, 34824272, 18728357
- DSPP (dentin sialophosphoprotein): ExTRI2; PMID 30134957
- FGF18 (fibroblast growth factor 18): ExTRI2 (2 up, 0 down); PMID 33080014
- FGF3 (fibroblast growth factor 3): ExTRI2 (5 up, 0 down); PMID 9753686, 11023873, 25916343
- FGF9 (fibroblast growth factor 9): ExTRI2 (2 up, 0 down); PMID 33080014
- FOXD3 (forkhead box D3): ExTRI2; PMID 26256212
- GLI1 (GLI family zinc finger 1): ExTRI2; PMID 10340755
- HAND1 (heart and neural crest derivatives expressed 1): ExTRI2; PMID 17601530
- HAND2 (heart and neural crest derivatives expressed 2): ExTRI2; PMID 17601530
- HEY1 (hes related family bHLH transcription factor with YRPW motif 1): ExTRI2, TRRUST (2 up, 0 down); PMID 18201699
- HSPA1B (heat shock protein family A (Hsp70) member 1B): ExTRI2; PMID 19338779
- IBSP (integrin binding sialoprotein): ExTRI2; PMID 30134957
- ICAM1 (intercellular adhesion molecule 1): ExTRI2; PMID 26391659
- MET (MET proto-oncogene, receptor tyrosine kinase): ExTRI2; PMID 9779824
- MSX2 (msh homeobox 2): ExTRI2; PMID 25056439, 9632104
- NEUROG2 (neurogenin 2): ExTRI2; PMID 16439212
- NOTCH3 (notch receptor 3): ExTRI2, TRRUST (2 up, 0 down); PMID 18201699
- OSR2 (odd-skipped related transciption factor 2): ExTRI2; PMID 21420399, 23250216
- PARP1 (poly(ADP-ribose) polymerase 1): ExTRI2; PMID 30127625
- PSIP1 (PC4 and SRSF1 interacting protein 1): ExTRI2; PMID 28927893
- PTCH1 (patched 1): GEREDB; PMID 10340755
- SDC1 (syndecan 1): ExTRI2, GEREDB (2 up, 0 down); PMID 8898217
- SFRP1 (secreted frizzled related protein 1): ExTRI2 (2 up, 0 down); PMID 19815336
- SHH (sonic hedgehog signaling molecule): ExTRI2, GEREDB, NTNU Curated (7 up, 1 down); PMID 10704389, 12163415, 20123092, 25056439
- STRA8 (stimulated by retinoic acid 8): ExTRI2 (3 up, 0 down); PMID 24123057, 22071108
- SYCP3 (synaptonemal complex protein 3): ExTRI2; PMID 24123057
- TBK1 (TANK binding kinase 1): ExTRI2; PMID 27194789
- TYR (tyrosinase): ExTRI2; PMID 9779824, 2298815
- VCAM1 (vascular cell adhesion molecule 1): ExTRI2; PMID 26391659
- WNT1 (Wnt family member 1): ExTRI2, GEREDB (2 up, 0 down); PMID 12874124, 7904065
- WNT7B (Wnt family member 7B): ExTRI2; PMID 25056439
- ZEB1 (zinc finger E-box binding homeobox 1): ExTRI2; PMID 28927893

Repressed targets (44):
- LPL (lipoprotein lipase): ExTRI2; PMID 25515293
- MYOD1 (myogenic differentiation 1): ExTRI2, SIGNOR, GEREDB, NTNU Curated (0 up, 13 down); PMID 15192231, 10529415, 7664340, 16600910, 11163185, 25101640
- JAG1 (jagged canonical Notch ligand 1): ExTRI2; PMID 30127625
- GNRH1 (gonadotropin releasing hormone 1): ExTRI2, TFactS (1 up, 1 down); PMID 33627176, 16002402, 20667983, 11528221
- RUNX2 (RUNX family transcription factor 2): ExTRI2, GEREDB (4 up, 3 down); PMID 11390985, 15136142, 14654219, 25916343
- CALD1 (caldesmon 1): ExTRI2, GEREDB, NTNU Curated (0 up, 2 down); PMID 17030628
- PAG1 (phosphoprotein membrane anchor with glycosphingolipid microdomains 1): ExTRI2; PMID 11243867
- CGA (glycoprotein hormones, alpha polypeptide): ExTRI2, TRRUST, TFactS, GEREDB, NTNU Curated (0 up, 11 down); PMID 18379900, 20100814, 19262020, 23371388, 9369446
- PPARG (peroxisome proliferator activated receptor gamma): ExTRI2; PMID 25515293
- MYF6 (myogenic factor 6): ExTRI2; PMID 11163185
- GNRHR (gonadotropin releasing hormone receptor): ExTRI2, NTNU Curated (0 up, 8 down); PMID 23371388
- FSHB (follicle stimulating hormone subunit beta): ExTRI2, NTNU Curated (0 up, 2 down); PMID 19262020
- CDKN2D (cyclin dependent kinase inhibitor 2D): ExTRI2, GEREDB (2 up, 2 down); PMID 12941628, 23754753, 28933666
- CCL5 (C-C motif chemokine ligand 5): ExTRI2; PMID 29317531
- CHGA (chromogranin A): ExTRI2; PMID 19262020
- MEOX2 (mesenchyme homeobox 2): ExTRI2; PMID 34857492
- CEBPA (CCAAT enhancer binding protein alpha): ExTRI2; PMID 25515293
- TBX22 (T-box transcription factor 22): ExTRI2 (0 up, 2 down); PMID 34857492
- MYF5 (myogenic factor 5): ExTRI2 (1 up, 5 down); PMID 30959082, 16600910, 26538636, 10331980
- BARX1 (BARX homeobox 1): ExTRI2; PMID 34857492
- LHB (luteinizing hormone subunit beta): NTNU Curated; PMID 19262020
- ALX1 (ALX homeobox 1): ExTRI2; PMID 34857492
- DKK2 (dickkopf Wnt signaling pathway inhibitor 2): ExTRI2 (1 up, 4 down); PMID 28605600, 19815336, 35114852, 27713059
- WNT5A (Wnt family member 5A): ExTRI2; PMID 8858134, 27435625, 22100262
- NOTCH1 (notch receptor 1): ExTRI2; PMID 30127625
- CDKN1B (cyclin dependent kinase inhibitor 1B): ExTRI2; PMID 17601530
- CCL2 (C-C motif chemokine ligand 2): ExTRI2; PMID 29317531
- IL6 (interleukin 6): ExTRI2; PMID 29317531
- MYC (MYC proto-oncogene, bHLH transcription factor): ExTRI2 (0 up, 2 down); PMID 30127625, 29436596
- FGF8 (fibroblast growth factor 8): ExTRI2; PMID 9753686, 28461333
- SOSTDC1 (sclerostin domain containing 1): ExTRI2; PMID 35114852, 8827667
- DKK1 (dickkopf Wnt signaling pathway inhibitor 1): ExTRI2, TRRUST, NTNU Curated, Pavlidis2021 (1 up, 6 down); PMID 22455953, 25545010, 19815336
- PITX1 (paired like homeodomain 1): NTNU Curated; PMID 16451220
- SREBF2 (sterol regulatory element binding transcription factor 2): ExTRI2; PMID 27648077
- SFRP2 (secreted frizzled related protein 2): ExTRI2 (0 up, 3 down); PMID 28605600, 35114852, 27713059
- CDKN1A (cyclin dependent kinase inhibitor 1A): ExTRI2 (1 up, 1 down); PMID 26763252, 11163185
- CTNNB1 (catenin beta 1): ExTRI2; PMID 29436596, 29148101
- ZHX2 (zinc fingers and homeoboxes 2): ExTRI2, TRRUST (0 up, 4 down); PMID 22078940, 26406991, 25043849
- TAGLN (transgelin): ExTRI2, NTNU Curated; PMID 17030628
- LEF1 (lymphoid enhancer binding factor 1): ExTRI2 (1 up, 4 down); PMID 29148101, 8898217
- WNT2B (Wnt family member 2B): ExTRI2; PMID 19360354
- MSX1 (msh homeobox 1): NTNU Curated (0 up, 2 down); PMID 11115394, 10215616
- VDR (vitamin D receptor): ExTRI2, GEREDB (0 up, 2 down); PMID 15225812
- MYOG (myogenin): ExTRI2; PMID 11163185

Targets with no sign in the literature, given a positive sign by the database's default rules (12):
- ACTA1 (actin alpha 1, skeletal muscle): ExTRI2; PMID 36939786
- AGRP (agouti related neuropeptide): ExTRI2; PMID 17374695
- BMP1 (bone morphogenetic protein 1): ExTRI2; PMID 22084104
- FGFR3 (fibroblast growth factor receptor 3): ExTRI2; PMID 8661097
- GJA1 (gap junction protein alpha 1): ExTRI2; PMID 18285513
- GJA3 (gap junction protein alpha 3): ExTRI2; PMID 18285513
- KRT14 (keratin 14): ExTRI2; PMID 28461333
- MC1R (melanocortin 1 receptor): ExTRI2; PMID 18097939
- S100A4 (S100 calcium binding protein A4): ExTRI2, NTNU Curated; PMID 24174222
- SIX1 (SIX homeobox 1): ExTRI2; PMID 24459893, 20471971
- TP53 (tumor protein p53): ExTRI2; PMID 15705871
- ZHX1 (zinc fingers and homeoboxes 1): ExTRI2; PMID 26406991
